Reaction: D-gulonic acid = D-Gulonolactone + H2O
Not balanced or not checked.
Compounds:
- D-gulonic acid (MNXM167561; chebi:87753), C6H12O7, charge 0, SMILES O=C(O)[C@H](O)[C@H](O)[C@@H](O)[C@H](O)CO
- D-Gulonolactone (MNXM167563; sabiorkM:27286)
- H2O (WATER; mnx:WATER), H2O, charge 0, SMILES [H]O[H]

The same reaction in each source database:
- SABIO-RK: H2O + D-Gulonolactone = D-Gulonate

Names: gluconolactonase
EC numbers: 3.1.1.17 (gluconolactonase)
Source identifiers: SABIO-RK 12004
MetaNetX MNXR130997
